Ortholog: 8-amino-8-demethylriboflavin N,N-dimethyltransferase
KEGG ortholog K22269
Symbol: rosA
EC: 2.1.1.343

Reactions catalysed:
- 2 S-Adenosyl-L-methionine + 8-Amino-8-demethylriboflavin <=> 2 S-Adenosyl-L-homocysteine + Roseoflavin (R11778)
- S-Adenosyl-L-methionine + 8-Amino-8-demethylriboflavin <=> S-Adenosyl-L-homocysteine + 8-Demethyl-8-(methylamino)riboflavin (R11779)
- S-Adenosyl-L-methionine + 8-Demethyl-8-(methylamino)riboflavin <=> S-Adenosyl-L-homocysteine + Roseoflavin (R11780)

Pathways:
- Biosynthesis of various antibiotics (map00998)
- Metabolic pathways (map01100)
- Biosynthesis of secondary metabolites (map01110)

Modules:
- Roseoflavin biosynthesis, FMN => roseoflavin (M00890)

Functional classification:
- Enzymes > 2. Transferases > 2.1  Transferring one-carbon groups > 2.1.1  Methyltransferases > 2.1.1.343  8-amino-8-demethylriboflavin N,N-dimethyltransferase

References:
- Jankowitsch F et al. A novel N,N-8-amino-8-demethyl-D-riboflavin Dimethyltransferase (RosA) catalyzing the two terminal steps of roseoflavin biosynthesis in Streptomyces davawensis. J Biol Chem 286:38275-85 (2011) doi:10.1074/jbc.M111.292300
- Tongsook C et al. Structural and kinetic studies on RosA, the enzyme catalysing the methylation of 8-demethyl-8-amino-d-riboflavin to the antibiotic roseoflavin. FEBS J 283:1531-49 (2016) doi:10.1111/febs.13690
